Relations of Homo sapiens YBX3P1 in Comparative Toxicogenomics Database, through Pathway Commons

YBX3P1 is affected by chloropicrin [PMID 26352163, 28476498]; valproic acid [PMID 29154799].